Organisms with evidence: Aspergillus parasiticus
Source: MetaCyc
The source copy stores no step order; order and directions below are inferred from shared metabolites.

Reactions in order:
1. a hexanoyl-[acp] + 7 malonyl-CoA + 5 H+ => norsolorinate anthrone + a soluble [acyl-carrier protein] + 7 coenzyme A + 7 CO2 + 2 H2O (EC 2.3.1.221)
   enzyme: norsolorinate anthrone synthase [Aspergillus parasiticus], encoded by aflC (P875_00052995)
2. norsolorinate anthrone + oxygen => norsolorinate + H2O (EC 1.13.12.20)
   enzyme: norsolorinate anthrone oxidase, gene not recorded
   enzyme: norsolorinate anthrone oxidase [Aspergillus parasiticus], encoded by hypC
3. norsolorinate + NADPH + H+ <=> (1'S)-averantin + NADP+ (EC 1.1.1.349)
   enzyme: norsolorinate ketoreductase [Aspergillus parasiticus], encoded by nor-1 (P875_00052988); located in cytosol
4. (1'S)-averantin + a reduced [NADPH-hemoprotein reductase] + oxygen => (1'S,5'S)-hydroxyaverantin + an oxidized [NADPH-hemoprotein reductase] + H2O (EC 1.14.14.116)
   enzyme: (1'S,5'S)-hydroxyaverantin synthase [Aspergillus parasiticus], encoded by avnA (P875_00052996-2)
5. (1'S,5'S)-hydroxyaverantin + NAD+ => H+ + 5'-oxoaverantin + NADH (EC 1.1.1.352)
   enzyme: (1'S,5'S)-hydroxyaverantin dehydrogenase [Aspergillus parasiticus], encoded by adhA (P875_00052989-1)
6. (1'S)-averantin + a reduced [NADPH-hemoprotein reductase] + oxygen => (1'S,5'R)-hydroxyaverantin + an oxidized [NADPH-hemoprotein reductase] + H2O (EC 1.14.14.116)
   enzyme: (1'S,5'R)-hydroxyaverantin synthase [Aspergillus parasiticus], encoded by avnA (P875_00052996-2)
   follows step 3
7. (1'S,5'R)-hydroxyaverantin + NAD+ => H+ + 5'-oxoaverantin + NADH (EC 1.1.1.352)
   enzyme: (1'S,5'R)-hydroxyaverantin dehydrogenase [Aspergillus parasiticus], encoded by adhA (P875_00052989-1)
8. H+ + 5'-oxoaverantin => (1'S,5'S)-averufin + H2O (EC 4.2.1.142)
   enzyme: 5'-oxoaverantin cyclase, gene not recorded (protein 5'-oxoaverantin cyclase subunit)
   follows step 5

Genes (5): aflC, hypC, nor-1, avnA, adhA

The pathway described above is: (1'S,5'S)-averufin biosynthesis

Identifier: PWY-5954
Pathway class: Toxin Biosynthesis
Part of: superpathway of aflatoxin biosynthesis
Expected taxonomic range: Fungi
